tp53 (ZFIN:ZDB-GENE-990415-270)
GO-CAM causal activity model. Organism: Danio rerio.

Annotated activities:
- tp53 has DNA-binding transcription factor activity [PMID 25698579]
- tp53 acts causally upstream of or within regulation of double-strand break repair [PMID 25698579]
- tp53 acts causally upstream of or within negative regulation of angiogenesis [PMID 21949834]
- tp53 acts causally upstream of or within cellular senescence [PMID 24967584]
- tp53 acts causally upstream of or within regulation of protein stability [PMID 25746004]
- tp53 acts causally upstream of or within intrinsic apoptotic signaling pathway in response to DNA damage by p53 class mediator [PMID 15914672, PMID 18510930]
- tp53 acts causally upstream of or within autophagy [PMID 24967584]
- tp53 acts causally upstream of or within apoptotic process [PMID 21209837]
- tp53 acts causally upstream of or within response to UV [PMID 15529176]
- tp53 acts causally upstream of or within DNA damage checkpoint signaling [PMID 15630097]
- tp53 acts causally upstream of or within response to methylmercury [PMID 15984772]
- tp53 acts causally upstream of or within positive regulation of neuron apoptotic process [PMID 16464238]
- tp53 acts causally upstream of or within negative regulation of cell division [PMID 19954345]
- tp53 acts causally upstream of or within erythrocyte maturation [PMID 27216296]
- tp53 acts causally upstream of or within positive regulation of apoptotic process [PMID 14667412, PMID 15630097, PMID 16096653, PMID 17081288, PMID 17530925, PMID 18514183, PMID 19631206, PMID 20075382]
- tp53 acts causally upstream of or within response to X-ray [PMID 18418056]
- tp53 acts causally upstream of or within definitive hemopoiesis [PMID 22299032]
- tp53 acts causally upstream of or within hematopoietic stem cell homeostasis [PMID 27151951]
- tp53 acts causally upstream of or within epidermis morphogenesis [PMID 24415949]
- tp53 acts causally upstream of or within cellular response to hypoxia [PMID 21792176]
- tp53 acts causally upstream of or within positive regulation of cell cycle [PMID 20075382]
- tp53 acts causally upstream of or within erythrocyte development [PMID 26109203]
- tp53 acts causally upstream of or within spermatogenesis [PMID 23349637]
- tp53 acts causally upstream of or within intrinsic apoptotic signaling pathway [PMID 15529176, PMID 18418056]
- tp53 acts causally upstream of or within positive regulation of endopeptidase activity [PMID 16888646]
- tp53 acts causally upstream of or within apoptotic process involved in blood vessel morphogenesis [PMID 27834691]
- tp53 acts causally upstream of or within intestinal epithelial structure maintenance [PMID 23349637]
- tp53 acts causally upstream of or within negative regulation of cell cycle [PMID 16322560]
- tp53 acts causally upstream of or within DNA damage response, signal transduction by p53 class mediator [PMID 15630097]
- tp53 acts causally upstream of or within transposable element silencing [PMID 26701264]
- tp53 acts causally upstream of or within positive regulation of DNA-templated transcription [PMID 12015968, PMID 20075382]
- tp53 has protein binding [PMID 15590746]
- tp53 has sequence-specific DNA binding [PMID 25668429]
Other statements:
- tp53 (located in chromatin) [PMID 25698579]